Pathway figure: Core Steps to the Azaphilone Family of Fungal Natural Products
Paper: Core Steps to the Azaphilone Family of Fungal Natural Products. Katherine Williams, et al. Chembiochem. 2021 Nov 3;22(21):3027-3036. PMC8596599, SF1

Caption: Proposed citrinin 1 biosynthetic pathway.
